MNXR193015: reaction in the MetaNetX namespace

Reaction: 71-hydroxychlorophyllide a2 + H(+) + O2 + NADPH = 71-dihydroxychlorophyllide a2 + NADP(+) + H2O
Mass and charge balanced.
Compounds:
- 71-hydroxychlorophyllide a2 (MNXM1136032; metacycM:CPD-22993), C35H30MgN4O6, charge -2, SMILES C=CC1=C(CO)C2=CC3=C(C=C)C(C)=C4C=C5[C@@H](C)[C@H](CCC(=O)[O-])C6=N5~[Mg]5(N43)N3C(=CC1=N2~5)C(C)=C1C(=O)[C-](C(=O)OC)C6=C13
- H(+) (MNXM1; mnx:PROTON), H, charge 1, SMILES [H+]
- O2 (MNXM735438; chebi:15379), O2, charge 0, SMILES O=O
- NADPH (MNXM738702; chebi:57783), C21H26N7O17P3, charge -4, SMILES NC(=O)C1=CN([C@@H]2O[C@H](COP(=O)([O-])OP(=O)([O-])OC[C@H]3O[C@@H](N4C=NC5=C4N=CN=C5N)[C@H](OP(=O)([O-])[O-])[C@@H]3O)[C@@H](O)[C@H]2O)C=CC1
- 71-dihydroxychlorophyllide a2 (MNXM1136033; metacycM:CPD-22994), C35H30MgN4O7, charge -2, SMILES C=CC1=C(C(O)O)C2=CC3=C(C=C)C(C)=C4C=C5[C@@H](C)[C@H](CCC(=O)[O-])C6=N5~[Mg]5(N43)N3C(=CC1=N2~5)C(C)=C1C(=O)[C-](C(=O)OC)C6=C13
- NADP(+) (MNXM5; chebi:58349), C21H25N7O17P3, charge -3, SMILES NC(=O)C1=CC=C[N+]([C@@H]2O[C@H](COP(=O)([O-])OP(=O)([O-])OC[C@H]3O[C@@H](N4C=NC5=C4N=CN=C5N)[C@H](OP(=O)([O-])[O-])[C@@H]3O)[C@@H](O)[C@H]2O)=C1
- H2O (WATER; mnx:WATER), H2O, charge 0, SMILES [H]O[H]

The same reaction in each source database:
- MetaCyc RXN-21289: 71-hydroxychlorophyllide a2 + dioxygen + NADPH + H+ => 71-dihydroxychlorophyllide a2 + H2O + NADP+
